Bloch Pathway (Cholesterol Biosynthesis) (SMP0121057, PW122325)

Organism: Homo sapiens
Category: Metabolite Pathway / Metabolic

Reactions
1. Lanosterol + 3 Oxygen + 3 FMNH2 => 4 Water + 3 Flavin Mononucleotide + 4,4-dimethyl-14α-hydroxymethyl-5α-cholesta-8,24-dien-3β-ol + Formic acid + 4 Hydrogen Ion; catalysed by Lanosterol 14-alpha demethylase (CYP51A1); in Endoplasmic Reticulum Membrane
2. 3 Oxygen + 4,4-dimethyl-14α-hydroxymethyl-5α-cholesta-8,24-dien-3β-ol + 3 FMNH2 => 4 Water + 3 Flavin Mononucleotide + Formic acid + 4,4-dimethyl-14α-formyl-5α-cholesta-8,24-dien-3β-ol + 4 Hydrogen Ion; catalysed by Lanosterol 14-alpha demethylase (CYP51A1); in Endoplasmic Reticulum Membrane
3. 3 Oxygen + 4,4-dimethyl-14α-formyl-5α-cholesta-8,24-dien-3β-ol + 3 FMNH2 => 4 Water + 3 Flavin Mononucleotide + 4,4-dimethyl-5α-cholesta-8,14,24-trien-3β-ol + Formic acid + 4 Hydrogen Ion; catalysed by Lanosterol 14-alpha demethylase (CYP51A1); in Endoplasmic Reticulum Membrane
4. NADPH + 4,4-dimethyl-5α-cholesta-8,14,24-trien-3β-ol + Hydrogen Ion => 4,4-Dimethyl-5a-cholesta-8,24-dien-3-b-ol + NADP; catalysed by Lamin-B receptor (LBR); in Inner Membrane
5. 4,4-Dimethyl-5a-cholesta-8,24-dien-3-b-ol + 3 Oxygen + 6 Fe2+ + 5 Hydrogen Ion => 4 Water + 6 Fe3+ + 4α-hydroxymethyl-4β-methyl-5α-cholesta-8,24-dien-3β-ol; catalysed by Methylsterol monooxygenase 1 (MSMO1); in Endoplasmic Reticulum Membrane
6. 3 Oxygen + 6 Fe2+ + 4α-hydroxymethyl-4β-methyl-5α-cholesta-8,24-dien-3β-ol + 5 Hydrogen Ion => 4 Water + 6 Fe3+ + 4α-Formyl-4β-methyl-5α-cholesta-8,24-dien-3β-ol; catalysed by Methylsterol monooxygenase 1 (MSMO1); EC 1.14.13.72; in Endoplasmic Reticulum Membrane
7. 3 Oxygen + 4α-Formyl-4β-methyl-5α-cholesta-8,24-dien-3β-ol + 6 Fe2+ + 5 Hydrogen Ion => 4 Water + 6 Fe3+ + 4a-Carboxy-4b-methyl-5a-cholesta-8,24-dien-3b-ol; catalysed by Methylsterol monooxygenase 1 (MSMO1); in Endoplasmic Reticulum Membrane
8. 4a-Carboxy-4b-methyl-5a-cholesta-8,24-dien-3b-ol + NADP => Carbon dioxide + NADPH + 3-Keto-4-methylzymosterol; catalysed by Sterol-4-alpha-carboxylate 3-dehydrogenase, decarboxylating (NSDHL); in Endoplasmic Reticulum Membrane
9. NADP + 3-Keto-4-methylzymosterol => 4a-Methylzymosterol + Hydrogen Ion + NADPH; catalysed by 3-keto-steroid reductase (HSD17B7); in Cell Membrane
10. 4a-Methylzymosterol + 5 Hydrogen Ion + 6 Fe2+ + 3 Oxygen => 4 Water + 6 Fe3+ + 4α-hydroxymethyl-5α-cholesta-8,24-dien-3β-ol; catalysed by Methylsterol monooxygenase 1 (MSMO1); in Endoplasmic Reticulum
11. 5 Hydrogen Ion + 6 Fe2+ + 3 Oxygen + 4α-hydroxymethyl-5α-cholesta-8,24-dien-3β-ol => 4 Water + 6 Fe3+ + 4a-Formyl-5a-cholesta-8,24-dien-3b-ol; catalysed by Methylsterol monooxygenase 1 (MSMO1); in Endoplasmic Reticulum
12. 5 Hydrogen Ion + 6 Fe2+ + 3 Oxygen + 4a-Formyl-5a-cholesta-8,24-dien-3b-ol => 4 Water + 6 Fe3+ + 4a-carboxy-5a-cholesta-8,24-dien-3b-ol; catalysed by Methylsterol monooxygenase 1 (MSMO1); in Endoplasmic Reticulum
13. 4a-carboxy-5a-cholesta-8,24-dien-3b-ol + NADP => Carbon dioxide + NADPH + 5α-cholesta-8,24-dien-3-one; catalysed by Sterol-4-alpha-carboxylate 3-dehydrogenase, decarboxylating (NSDHL); in Endoplasmic Reticulum Membrane
14. NADP + 5α-cholesta-8,24-dien-3-one => Zymosterol + Hydrogen Ion + NADPH; catalysed by 3-keto-steroid reductase (HSD17B7); in Cell Membrane
15. Zymosterol => 5a-Cholesta-7,24-dien-3b-ol; catalysed by 3-beta-hydroxysteroid-Delta(8),Delta(7)-isomerase (EBP)
16. Oxygen + 5a-Cholesta-7,24-dien-3b-ol + 2 Fe2+ + 2 Hydrogen Ion => 2 Water + 2 Fe3+ + 7-Dehydrodesmosterol; catalysed by Lathosterol oxidase (SC5D); in Endoplasmic Reticulum Membrane
17. 7-Dehydrodesmosterol + NADP => Desmosterol + NADPH + Hydrogen Ion; catalysed by 7-dehydrocholesterol reductase (DHCR7); EC 1.3.1.21; in Endoplasmic Reticulum Membrane
18. Desmosterol + NADP => NADPH + Cholesterol + Hydrogen Ion; catalysed by Delta(24)-sterol reductase (DHCR24); in Endoplasmic Reticulum Membrane

Linked pathways
Mevalonate Pathway (SMP0121055)

Proteins
Lamin-B receptor (LBR, Q14739); Lanosterol 14-alpha demethylase (CYP51A1, Q16850); Sterol-4-alpha-carboxylate 3-dehydrogenase, decarboxylating (NSDHL, Q15738); Methylsterol monooxygenase 1 (MSMO1, Q15800); Lathosterol oxidase (SC5D, O75845); 3-keto-steroid reductase (HSD17B7, P56937); 7-dehydrocholesterol reductase (DHCR7, Q9UBM7); 3-beta-hydroxysteroid-Delta(8),Delta(7)-isomerase (EBP, Q15125); Delta(24)-sterol reductase (DHCR24, Q15392)

Metabolites
3-Keto-4-methylzymosterol; 4,4-Dimethyl-5a-cholesta-8,24-dien-3-b-ol; 4,4-dimethyl-14α-formyl-5α-cholesta-8,24-dien-3β-ol; 4,4-dimethyl-14α-hydroxymethyl-5α-cholesta-8,24-dien-3β-ol; 4,4-dimethyl-5α-cholesta-8,14,24-trien-3β-ol; 4a-Carboxy-4b-methyl-5a-cholesta-8,24-dien-3b-ol; 4a-Formyl-5a-cholesta-8,24-dien-3b-ol; 4a-Methylzymosterol; 4a-carboxy-5a-cholesta-8,24-dien-3b-ol; 4α-Formyl-4β-methyl-5α-cholesta-8,24-dien-3β-ol; 4α-hydroxymethyl-4β-methyl-5α-cholesta-8,24-dien-3β-ol; 4α-hydroxymethyl-5α-cholesta-8,24-dien-3β-ol; 5a-Cholesta-7,24-dien-3b-ol; 5α-cholesta-8,24-dien-3-one; 7-Dehydrodesmosterol; Carbon dioxide; Cholesterol; Desmosterol; FMNH2; Fe2+; Fe3+; Flavin Mononucleotide; Formic acid; Hydrogen Ion; Lanosterol; NADP; NADPH; Oxygen; Water; Zymosterol

Description
The Bloch pathway, named after Konrad Bloch, is the pathway following the mevalonate pathway occurring within the cell to complete cholesterol biosynthesis. Cholesterol is a necessary metabolite that helps create many essential hormones within the human body. This pathway, combined with the mevalonate pathway is one of two ways to biosynthesize cholesterol; the Kandutsch-Russell pathway is an alternative pathway that uses different compounds than the Bloch Pathway beginning after lanosterol. The first three reactions occur in the endoplasmic reticulum. Lanosterol, a compound created through the mevalonate pathway, binds with the enzyme lanosterol 14-alpha demethylase to become 4,4-dimethyl-14a-hydroxymethyl-5a-cholesta-8,24-dien-3b-ol. Moving to the next reaction, 4,4-dimethyl-14a-hydroxymethyl-5a-cholesta-8,24-dien-3b-ol utilizes the enzyme lanosterol 14-alpha demethylase to create 4,4-dimethyl-14α-formyl-5α-cholesta-8,24-dien-3β-ol. Lanosterol 14-alpha demethylase is used one last time in this pathway, converting 4,4-dimethyl-14α-formyl-5α-cholesta-8,24-dien-3β-ol into 4,4-dimethyl-5a-cholesta-8,14,24-trien-3b-ol. Entering the inner nuclear membrane, 4,4-dimethyl-5a-cholesta-8,14,24-trien-3b-ol is catalyzed by a lamin B receptor to create 4,4-dimethyl-5a-cholesta-8,24-dien-3-b-ol. Entering the endoplasmic reticulum membrane, 4,4-dimethyl-5a-cholesta-8,24-dien-3-b-ol, with the help of methyl monooxygenase 1 is converted to 4a-hydroxymethyl-4b-methyl-5a-cholesta-8,24-dien-3b-ol. The enzyme methyl monooxygenase 1 uses 4a-hydroxymethyl-4b-methyl-5a-cholesta-8,24-dien-3b-ol to produce 4a-formyl-4b-methyl-5a-cholesta-8,24-dien-3b-ol. This reaction is repeated once more, using 4a-formyl-4b-methyl-5a-cholesta-8,24-dien-3b-ol and methyl monooxygenase 1 to create 4a-carboxy-4b-methyl-5a-cholesta-8,24-dien-3b-ol. Briefly entering the endoplasmic reticulum, 4a-carboxy-4b-methyl-5a-cholesta-8,24-dien-3b-ol then uses sterol-4-alpha-carboxylate-3-dehyrogenase to catalyze into 3-keto-4-methylzymosterol. Back in the endoplasmic reticulum membrane, where the pathway will continue on for the remaining reactions, 3-keto-4-methylzymosterol combines with 3-keto-steroid reductase to create 4a-methylzymosterol. 4a-Methylzymosterol joins the enzyme methylsterol monooxgenase 1 to result in 4a-hydroxymethyl-5a-cholesta-8,24-dien-3b-ol. 4a-Hydroxymethyl-5a-cholesta-8,24-dien-3b-ol uses methylsterol monooxygenase 1 to convert to 4a-formyl-5a-cholesta-8,24-dien-3b-ol. 4a-Formyl-5a-cholesta-8,24-dien-3b-ol proceeds to use the same enzyme used in the previous reaction: methylsterol monooxygenase 1, to catalyze into 4a-carboxy-5a-cholesta-8,24-dien-3b-ol. Sterol-4-alpha-carboxylate-3-dehydrogenase is used alongside 4a-carboxy-5a-cholesta-8,24-dien-3b-ol to produce 5a-cholesta-8,24-dien-3-one (also known as zymosterone). Zymosterone (5a-cholesta-8,24-dien-3-one) teams up with 3-keto-steroid reductase to create zymosterol. Zymosterol proceeds to use the enzyme 3-beta-hydroxysteroid-delta(8),delta(7)-isomerase to catalyze into 5a-cholesta-7,24-dien-3b-ol. The compound 5a-cholesta-7,24-dien-3b-ol then joins lathosterol oxidase to convert to 7-dehydrodesmosterol. 7-Dehydrodesmosterol and the enzyme 7-dehydrocholesterol reductase come together to create desmosterol. This brings the pathway to the final reaction, where desmosterol combines with delta(24)-sterol reductase to finally convert to cholesterol.

References
PMID 23696639, PMID 24095826, PMID 8619637, PMID 8797093, PMID 8809088, PMID 8157662, PMID 10049757, PMID 10828963, PMID 8663358